Nicotinate and nicotinamide metabolism in Escherichia coli
Subsystem of Kim2021 - Development of a Genome-Scale Metabolic Model and Phenome Analysis of the Probiotic Escherichia coli Strain Nissle 1917 (BioModels BIOMD0000001062), a genome-scale metabolic model of Escherichia coli. It holds 18 reactions and 17 genes.
The model assigns no subsystems; reactions are grouped by the KEGG pathway of their KEGG reaction, so a group may be only a fragment of its pathway.

reaction | equation | compartment | EC | gene rule | PMID
NADDP: NAD diphosphatase | H2O + NAD+ → NMN + AMP + 2 H+ | cytosol | 3.6.1.22, 3.6.1.9 | nudC [ECOLIN_RS23050] or ligA [ECOLIN_RS13855] | -
NMNAT: Nicotinamide-nucleotide adenylyltransferase | ATP + H+ + NMN → NAD+ + Diphosphate | cytosol | 2.7.7.18, 2.7.7.1 | nadR [ECOLIN_RS25195] or nadD [ECOLIN_RS03480] | -
NMNDA: Nicotinamide-nucleotide amidase | H2O + NMN → Ammonium + Nicotinate D-ribonucleotide | cytosol | 3.5.1.42 | pncC [ECOLIN_RS15065] | -
NNATr: Nicotinate-nucleotide adenylyltransferase | ATP + H+ + Nicotinate D-ribonucleotide ⇌ Deamino-NAD+ + Diphosphate | cytosol | 2.7.7.18, 2.7.7.1 | nadD [ECOLIN_RS03480] | -
NADS1: NAD synthase (nh3) | Deamino-NAD+ + ATP + Ammonium → AMP + H+ + NAD+ + Diphosphate | cytosol | 6.3.5.1, 6.3.1.5 | nadE [ECOLIN_RS09700] | -
NMNHYD: Nicotinamide ribonucleotide phosphohydrolase | H2O + NMN → Phosphate + N Ribosylnicotinamide | cytosol | 3.1.3.5, 3.1.3.- | C_RS23150 [ECOLIN_RS22755] or C_RS23140 [ECOLIN_RS22745] or C_RS23135 [ECOLIN_RS22740] | -
RNMK: Ribosylnicotinamide kinase | ATP + N Ribosylnicotinamide → ADP + H+ + NMN | cytosol | 2.7.1.22 | nadR [ECOLIN_RS25195] | -
NADK: NAD kinase | ATP + NAD+ → ADP + H+ + NADP+ | cytosol | 2.7.1.23 | nadK [ECOLIN_RS14770] | -
NADN: NAD nucleosidase | H2O + NAD+ → ADPribose + Nicotinamide + H+ | cytosol | 3.5.1.-, 3.2.2.5, 3.2.2.6 | - | -
NNAM: Nicotinamidase | H2O + Nicotinamide → Nicotinate + Ammonium | cytosol | 3.5.1.19 | pncA [ECOLIN_RS09865] | -
NAMNPP: Nicotinic acid mononucleotide pyrophosphorylase | ATP + H2O + Nicotinate + 5-Phospho-alpha-D-ribose 1-diphosphate → ADP + Nicotinate D-ribonucleotide + Phosphate + Diphosphate | cytosol | 6.3.4.21 | pncB [ECOLIN_RS04930] | -
NADTRHD: NAD transhydrogenase | NAD+ + NADPH → NADH + NADP+ | cytosol | 1.6.1.3, 1.6.1.2, 1.6.1.1 | sthA [ECOLIN_RS22875] | -
ASPO6: L-aspartate oxidase | L-Aspartate + O2 → Hydrogen peroxide + H+ + Iminoaspartate | cytosol | 1.4.3.16 | nadB [ECOLIN_RS14570] | -
QULNS: Quinolinate synthase | Dihydroxyacetone phosphate + Iminoaspartate → 2 H2O + Phosphate + Quinolinate | cytosol | 2.5.1.72 | nadA [ECOLIN_RS03990] | -
NNDPR: Nicotinate-nucleotide diphosphorylase (carboxylating) | Quinolinate + 2 H+ + 5-Phospho-alpha-D-ribose 1-diphosphate → Nicotinate D-ribonucleotide + CO2 + Diphosphate | cytosol | 2.4.2.19 | nadC [ECOLIN_RS00585] | -
NADPPPS: NADP phosphatase | H2O + NADP+ → NAD+ + Phosphate | cytosol | 3.1.3.2, 3.1.3.-, 3.1.3.1 | - | -
NMNR: Nmn hydrolysis | H2O + NMN → Phosphate + N Ribosylnicotinamide | extracellular space | 3.1.3.5, 3.1.3.- | queD [ECOLIN_RS15415] | -
NICRNS: Nicotinate D-ribonucleotide synthase (ATP) | Nicotinate D-ribonucleoside + ATP → ADP + H+ + Nicotinate D-ribonucleotide | cytosol | 2.7.1.173 | C_RS23150 [ECOLIN_RS22755] or C_RS23140 [ECOLIN_RS22745] or C_RS23135 [ECOLIN_RS22740] | -